Text mining of the figure suggests these Homo sapiens genes: CXCL8, NLRP3, TLR2, TLR6, MYD88, IGF1

Caption: (A) Lipoproteins present on the surface of MP are recognized by TLR2/TLR6 heterodimers expressed on AM triggering activation of NF-κβ via the MyD88 dependent pathway. Additionally, MP secretes community-acquired respiratory distress syndrome (CARDS) toxin that activates NLRP3-mediated maturation of IL-1β. In the alveolar space, surfactants SP-A and SP-D help enhance phagocytosis of MP by opsonizing them. Altogether, these signals activate AM causing them to secrete pro-inflammatory cytokines, chemokines, and reactive nitrogen species (RNS). (B) MP activate AM into M1-phenotyple through MAPK-NF-kβ signaling and secrete various pro-inflammatory mediators including IL-23, IL-1, and IGF-1. IGF-1 inhibits endogenous inflammatory signals in alveolar epithelial cells.(686) AEC regulates inflammation by secreting inhibitory cytokines including IL-10, TGF-β, PGE2, and GMCSF which switch AM from the M1 to the M2 state. Figure created with a licensed version of Biorender.com
Paper: The Cell with Many Faces: Lung Macrophage Plasticity and Function in Response to Environmental and Pathogenic Insults. Shubham Dubey, et al. Physiol Rev. 2026 Jul 01;106(3). PMC13134451, F9
Pathway figure: Phagocytosis of Mycoplasma pneumoniae (MP) by AM
